fructus schizandrae, radix ginseng, radix ophiopogonis drug combination
Homo sapiens, Comparative Toxicogenomics Database, MeSH C009252

Interactions in context:
- fructus schizandrae, radix ginseng, radix ophiopogonis drug combination affects the reaction [CYP3A4 protein affects the metabolism of Midazolam] (PMID 19557931)
- fructus schizandrae, radix ginseng, radix ophiopogonis drug combination affects the reaction [CYP3A5 protein affects the metabolism of Midazolam] (PMID 19557931)
